lupeol biosynthesis

Organisms with evidence: Arabidopsis thaliana col, Betula platyphylla japonica
Source: MetaCyc

Reaction steps:
1. (3S)-2,3-epoxy-2,3-dihydrosqualene => lupeol (EC 5.4.99.41; RXN-111)
   enzyme: lupeol synthase [Rhizophora stylosa], encoded by RsM1 (A8C980), RsM2 (A8C981)
   enzyme: lupeol synthase, gene not recorded
   enzyme: lupeol synthase [Bruguiera gymnorhiza], encoded by BgLUS (A8CDT3)
   enzyme: lupeol synthase [Kandelia candel], encoded by KcMS (Q05K37)
   enzyme: lupeol synthase [Arabidopsis thaliana], encoded by LUP1, PEN6
   enzyme: lupeol synthase [Betula platyphylla], encoded by OSCBPW

Genes (7): RsM1, RsM2, BgLUS, KcMS, LUP1, OSCBPW, PEN6

Identifier: PWY-112
Pathway class: Triterpenoid Biosynthesis
Expected taxonomic range: Viridiplantae
References: PMID 14719056, 11378285, 9883589, 10930257

Summary:
General Background

Thousands of nonsteroidal triterpenes have been identified and, in spite of their elusive functions, the ubiquity of these compounds among higher plants implies that they are essential. Lupeol is a pentacyclic triterpene present in plants but not fungi and animals. Lupeol displays anti-inflammatory properties when administered to rats, yet, unlike other non-steroidal anti-inflammatory drugs, had no antinociceptive, anti-pyretic and ulcerogenic actions [PMID 11378285]. Lupeol was also reported to be involved in apoptosis [PMID 14719056].

Key Notes on the Enzymes:

Lupeol is synthesized by oxidosqualene cyclases from oxidosqualene. These enzymes catalyze the cyclization, rearrangement and deprotonation of oxidosqualene to simultaneously form a variety of triterpene compounds in varying amounts. The first lupeol synthase identified from Arabidopsis thaliana col was thus shown to catalyze the formation of -not only- lupeol but lupan-3β,20-diol, β-amyrin, germanicol, taraxasterol and Ψ-taraxasterol [PMID 10930257].
